Receptor: CDH17
Organism: Homo sapiens
Protein name: Cadherin-17

Ligands in cell-cell communication lists:
1. ITGB1 (Integrin beta-1): listed by NicheNet v1; predicted